MNXR199389: methoxylated aromatic compound--corrinoid protein Co-methyltransferase

Reaction: a [methyl-Co(III) methoxylated-aromatic-compound-specific corrinoid protein] + 4-hydroxybenzoate = a [Co(I) methoxylated-aromatic-compound-specific corrinoid protein] + H(+) + 4-methoxybenzoate
Mass and charge balanced.
Compounds:
- a [methyl-Co(III) methoxylated-aromatic-compound-specific corrinoid protein] (MNXM1561000; metacycM:Methyl-MtoC-Proteins), C55H82CoN14O9*2, charge 1, SMILES [*]N[C@@H](CC1=CNC=[N+]1[Co-3]123(C)N4C5=C(C)C6=[N+]1C(=CC1=[N+]2C(=C(C)C2=[N+]3[C@@](C)([C@H]4[C@H](CC(N)=O)[C@@]5(C)CCC(=O)NC[C@@H](C)O)[C@@](C)(CC(N)=O)[C@@H]2CCC(N)=O)[C@@](C)(CC(N)=O)[C@@H]1CCC(N)=O)C(C)(C)[C@@H]6CCC(N)=O)C([*])=O
- 4-hydroxybenzoate (MNXM164; chebi:17879), C7H5O3, charge -1, SMILES O=C([O-])C1=CC=C(O)C=C1
- a [Co(I) methoxylated-aromatic-compound-specific corrinoid protein] (MNXM1562799; metacycM:Co1-MtoC-Proteins), C54H79CoN14O9*2, charge 0, SMILES [*]N[C@@H](CC1=CNC=[N+]1[Co-4]123N4C5=C(C)C6=[N+]1C(=CC1=[N+]2C(=C(C)C2=[N+]3[C@@](C)([C@H]4[C@H](CC(N)=O)[C@@]5(C)CCC(=O)NC[C@@H](C)O)[C@@](C)(CC(N)=O)[C@@H]2CCC(N)=O)[C@@](C)(CC(N)=O)[C@@H]1CCC(N)=O)C(C)(C)[C@@H]6CCC(N)=O)C([*])=O
- H(+) (MNXM1; mnx:PROTON), H, charge 1, SMILES [H+]
- 4-methoxybenzoate (MNXM3183; chebi:16639), C8H7O3, charge -1, SMILES COC1=CC=C(C(=O)[O-])C=C1
EC numbers: 2.1.1.382 (methoxylated aromatic compound--corrinoid protein Co-methyltransferase)

The same reaction in each source database:
- MetaCyc RXN-22564: 4-methoxybenzoate + a [Co(I) methoxylated-aromatic-compound-specific corrinoid protein] + H+ => 4-hydroxybenzoate + a [methyl-Co(III) methoxylated-aromatic-compound-specific corrinoid protein]
